Pathway figure: Top2b-regulated gene, Rbp4, is crucial for retinoid transport and visual cycle
Paper: Top2b-Regulated Genes and Pathways Linked to Retinal Homeostasis and Degeneration. Merna M. Ibrahim, et al. Cells. 2025 Jun;14(12). PMC12191222, F4
Candidate Homo sapiens genes, from OCR of the figure and alias matching: RPE, TOP2B, RBP4

Caption: Top2b-regulated gene, Rbp4, is crucial for retinoid transport and visual cycle. Pathway based on Steinhoff et al., 2021 [23], Li et al., 2017 [11], and Montenegro et al., 2022 [24]. Rbp4 dysregulation and retinoid deficiency result in consequences for rhodopsin levels, oxidative stress response, and retinal structure. Boxes in black represent the Top2b-impaired pathway; red arrows denote downregulation; while upward blue arrows represent upregulation
